Dimethylisophthalate degradation pathway (EAWAG Biocatalysis/Biodegradation Database)

Dimethyl isophthalate (DMI) is a white flaked solid, soluble in most organic solvents and belongs to a category of compounds called dimethyl phthalate esters (DMPE). DMI is used to modify the structural integrity of plastics such as polyethylene terephthalate (PET). Health concerns may be warranted due to the estrogenic mimicking properties of DMI (Cheung et al., 2007).
The complementary metabolism of Klebsiella oxytoca Sc and Methylobacterium mesophilicum Sr can degrade DMI to non toxic metabolites (Li et al., 2007). Variovorax paradoxus T4 and Xanthobacter sp. (Cheung et al., 2007), and Rhodococcus erythropolis 5D and R. ruber 1B (Aleshchenkova et al., Microbiol. 66: 515-518, 1997) can also degrade DMI by the same pathway. Other phthalate degradation pathways are found on the Phthalate Family Map.
Organisms known to start this pathway: Klebsiella oxytoca Sc; Rhodococcus erythropolis 5D; Rhodococcus ruber 1B; Variovorax paradoxus T4; Xanthobacter sp..

Reactions in order from the starting compound:
1. dimethyl isophthalate esterase (EC 3.1.1.-): Dimethyl isophthalate + H2O => Monomethyl isophthalate + CH3OH + H+; rule bt0024: Ester to Alcohol + Carboxylate; reference: Li J, Gu JD. Sci Total Environ (2007) 380(1-3): 181-7.
2. monomethyl isophthalate esterase (EC 3.1.1.-): Monomethyl isophthalate + H2O => Isophthalate + CH3OH + H+; rule bt0024: Ester to Alcohol + Carboxylate; reference: Li J, Gu JD. Sci Total Environ (2007) 380(1-3): 181-7.
3. isophthalate 3,4-dioxygenase (EC 1.14.12.-): Isophthalate + O2 + NADH + H+ => 4-Hydro-3,4-dihydroxyisophthalate + NAD+; rule bt0368: 1-carboxy-2-unsubstituted Aromatic to 1-Carboxy-1,2-dihydroxy-2-hydroaromatic; reference: Vamsee-Krishna C, Mohan Y, Phale PS. Appl Microbiol Biotechnol (2006) 72(6): 1263-9.
4. 4-hydro-3,4-dihydroxyisophthalate dehydrogenase (EC 1.3.-.-): 4-Hydro-3,4-dihydroxyisophthalate => 3,4-Dihydroxybenzoate + CO2 + H+ + 2e-; rule bt0056: 1-Carboxy-1,2-dihydroxy-2-hydrobenzenoid to Catechol derivative; reference: Vamsee-Krishna C, Mohan Y, Phale PS. Appl Microbiol Biotechnol (2006) 72(6): 1263-9.

Text map:
            Dimethyl isophthalate
   	    Klebsiella oxytoca Sc
               Xanthobacter sp.
            Rhodococcus ruber 1B
           Variovorax paradoxus T4
         Rhodococcus erythropolis 5D
                     |
                     |
                     | dimethyl isophthalate
                     | esterase
                     |
                     v
           Monomethyl isophthalate
       Methylobacterium mesophilicum Sr
                     |
                     |
                     | monomethyl isophthalate
                     | esterase
                     |
                     v
                Isophthalate
                     |
                     |
                     | isophthalate 3,4-
                     | dioxygenase
                     |
                     v
      4-Hydro-3,4-dihydroxyisophthalate
                     |
                     | 4-hydro-3,4-
                     | dihydroxyisophthalate
                     | dehydrogenase
                     |
                     v
	   3,4-Dihydroxybenzoate
                     |
                     |
                     |
                     v
		   to the
                  Vanillin
                  Pathway